Reaction: FMNH2 (MNXM1107623) + 2-Oxo-3-butynoate (MNXM165997) = FMN (MNXM1364147) + 2-hydroxy-3-butynoate (MNXM35121)
Not balanced or not checked.

The same reaction in each source database:
- SABIO-RK: Riboflavin-5-phosphate + 2-Hydroxy-3-butynoate = Reduced FMN + 2-Oxo-3-butynoate

Names: (S)-mandelate dehydrogenase
EC numbers: 1.1.99.31 ((S)-mandelate dehydrogenase)
Source identifiers: SABIO-RK 6620
MetaNetX MNXR132825
